KLHL23 (Homo sapiens): relations recorded in Comparative Toxicogenomics Database
Gene-to-gene relations here were derived automatically, often by joining two papers through a shared chemical. They need not mean that one gene acts on the other.

KLHL23 has its expression controlled by NOG [PMID 27188386].
KLHL23 is affected by (-)-demecolcine [PMID 23649840]; 17beta-estradiol [PMID 20660070]; 2,3,7,8-tetrachlorodibenzodioxine [PMID 20106945, 21632981, 33387578, 34747641]; Vincristine [PMID 23649840]; Zinc deficiency [PMID 18356318]; acrylamide [PMID 28959563, 32763439]; aflatoxin B1 [PMID 27153756]; all-trans-retinoic acid [PMID 21934132, 33167477]; alpha phellandrene [PMID 25075043]; aristolochic acid A [PMID 33212167]; benzo[a]pyrene [PMID 27901495]; benzo[a]pyrene diol epoxide I [PMID 20018196]; cadmium atom [PMID 35301059]; copper(II) sulfate [PMID 19549813]; cyclosporin A [PMID 20106945]; dioxygen [PMID 24236059]; dorsomorphin [PMID 27188386]; doxorubicin [PMID 29803840]; formaldehyde [PMID 23649840]; hydralazine [PMID 17183730]; ozone [PMID 35430440]; phenylmercury acetate [PMID 26272509, 27188386]; progesterone [PMID 20660070, 20864642]; resorcinol [PMID 22623647]; rifampicin [PMID 24552687].
KLHL23 is affected by trichostatin A [PMID 26272509, 27188386]; urethane [PMID 28818685]; valproic acid [PMID 17183730, 17292431, 23179753, 25979313, 27188386, 28001369 and 1 more]; zoledronic acid [PMID 20977926].